Proteomic analysis of Lactobacillus casei GCRL163 cell-free extracts reveals a SecB homolog and other biomarkers of prolonged heat stress
Proteomic analysis of Lactobacillus casei GCRL163 cell-free extracts reveals a SecB homolog and other biomarkers of prolonged heat stress. Kayode T. Adu, et al. PLoS One. 2018;13(10):e0206317. PMC6201924, Fig 4

Coloured arrows in pathways represent changes for cell cultured at 45°C: up- (red) or downregulation (green) or not significantly modulated (purple) or protein not detected (blue) and not known to be present in Lb. casei (black). Dashed-lines represent a series of reactions, where every enzyme or substrate not is shown. Small arrows (red, up-regulated and green, down-regulated) show changes in abundance at 40°C and 45°C with asterisks indicating FDR (**, FDR<1% and *, FDR<5%). Glck, Glucokinase; Fba, Fructose-bisphosphate aldolase; PfkA, 6-phosphofructokinase; Ldh, Lactate dehydrogenase; Pyc, Pyruvate carboxylase; PycB, Oxaloacetate decarboxylase, alpha subunit; MleA, Malate dehydrogenase; PflB, Formate acetyltransferase/pyruvate formate lyase; PdhABCD, Pyruvate dehydrogenase complex; Pox5, Pyruvate oxidase; AdhE, Aldehyde-alcohol dehydrogenase; Ack, Acetate kinase; AccBC, Acetyl-CoA carboxylase carboxyl transferase complex; FabDFGHK, 3-oxoacyl-ACP synthase complex; Pta, Phosphate acetyltransferase; AcyP, Acylphosphatase; Gnd, 6-phosphogluconate dehydrogenase; XpkA, Xylulose-5-phosphate phosphoketolase and GntK, Gluconokinase.

Possible Homo sapiens genes, matched automatically to the figure's text: RPE, AIDA, PDHB
